# palbociclib
Type: synthetic organic, approved drug

Targets:
1. cyclin dependent kinase 4 [CDK4] (inhibitor, inhibition; pIC50 8.0; human; PMID 15542782)
2. cyclin dependent kinase 4 [CDK4] (inhibitor, inhibition; pIC50 7.4; human)
3. cyclin dependent kinase 4 [CDK4] (inhibitor, inhibition; pIC50 8.5; human; PMID 31330105)
4. cyclin dependent kinase 6 [CDK6] (inhibitor, inhibition; pIC50 7.8; human; PMID 15542782)
5. cyclin dependent kinase 6 [CDK6] (inhibitor, inhibition; pIC50 7.4; human)
6. cyclin dependent kinase 6 [CDK6] (inhibitor, inhibition; pIC50 8.0; human; PMID 31330105)